Curated chemical-gene interactions, Comparative Toxicogenomics Database
Organism: Ovis aries

The compound results in increased expression of mRNA:
- IGF1R, INS, INSR, PDX1 (PMID 23457541)
- FSHR, TGFBR1 (PMID 20858754)

The compound results in increased expression of protein:
- INS (PMID 23457541)

The compound results in increased secretion of protein:
- INS (PMID 23457541)

Compound: Testosterone Propionate (MeSH D043343)
